A KEGG BRITE hierarchy (part 2 of 2)

dsDNA viruses
  K21661 vIAP, K7; KSHV inhibitor of apoptosis protein
  K21662 vFLIP, K13, ORF71; KSHV FLICE inhibitory protein
  K21657 K4; KSHV macrophage inflammatory protein 2
  K21649 ORF4; KSHV complement control protein
  K21651 K15; KSHV signal transducing membrane protein
  K21860 K14; KSHV OX-2 membrane glycoprotein
  K21669 K1; KSHV protein K1
  K21658 K4.1; KSHV protein vCCL3
  K21659 K6; KSHV protein K6
  K21656 K12; KSHV protein K12
  K21861 ORF35; KSHV protein ORF35
  K21650 KIE1, ORF50; KSHV transcription activator ORF50
  K21859 KIE2, ORF45; KSHV transcription activator ORF45
  K21655 K8; KSHV E3 SUMO-protein ligase K-bZIP
Other herpesvirus
  K12970 M45; Murid betaherpesvirus 1 ribonucleoside-diphosphate reductase [EC:1.17.4.1]
  K26509 ORF63; Equid alphaherpesvirus E3 ubiquitin-protein ligase ICP0 [EC:2.3.2.27]
  K26515 K3; Rhadinovirus E3 ubiquitin-protein ligase MIR1 [EC:2.3.2.36]
  K18964 UL30, UL54, BALF5, U38; Herpesviridae DNA polymerase catalytic subunit [EC:2.7.7.7]
  K21075 UL36, UL48; Herpesviridae large tegument protein deneddylase [EC:3.4.19.12 3.4.22.-]
  K22623 vIL17; Herpesvirus interleukin 17
  K22625 vIL8; Marek's disease virus interleukin 8 homolog
  K24586 A7; Macavirus C-type lectin protein A7
  K23382 gG; Simplexvirus envelope glycoprotein G
Poxviridae
  K26407 OPG174; Poxviridae/Iridoviridae 3beta-hydroxy-Delta5-steroid dehydrogenase / steroid Delta-isomerase [EC:1.1.1.145 5.3.3.1]
  K25965 E10R; Poxviridae probable FAD-linked sulfhydryl oxidase [EC:1.8.3.2]
  K21516 PAPS; Poxviridae cap-specific mRNA (nucleoside-2'-O-)-methyltransferase [EC:2.1.1.57]
  K26506 p28; Orthopoxvirus E3 ubiquitin-protein ligase p28 [EC:2.3.2.27]
  K26516 LAP; Leporipoxvirus E3 ubiquitin-protein ligase LAP [EC:2.3.2.27]
  K25273 RPO147; Poxviridae DNA-directed RNA polymerase 147 kDa subunit [EC:2.7.7.6]
  K25274 RPO132; Poxviridae DNA-directed RNA polymerase 133 kDa subunit [EC:2.7.7.6]
  K25275 RPO30; Poxviridae DNA-directed RNA polymerase 30 kDa subunit [EC:2.7.7.6]
  K25276 RPO35; Poxviridae DNA-directed RNA polymerase 35 kDa subunit [EC:2.7.7.6]
  K25277 RPO22; Poxviridae DNA-directed RNA polymerase 22 kDa subunit [EC:2.7.7.6]
  K25278 RPO7; Poxviridae DNA-directed RNA polymerase 7 kDa subunit [EC:2.7.7.6]
  K25279 RPO19; Poxviridae DNA-directed RNA polymerase 19 kDa subunit [EC:2.7.7.6]
  K21081 RPO18; Poxviridae DNA-directed RNA polymerase 18 kDa subunit [EC:2.7.7.6]
  K25268 POL; Poxviridae DNA polymerase [EC:2.7.7.7 3.1.11.-]
  K21315 PAPL; Poxviridae poly(A) polymerase catalytic subunit [EC:2.7.7.19]
  K21506 VPK1; Poxviridae serine/threonine-protein kinase 1 [EC:2.7.11.1]
  K21518 VPK2; Poxviridae serine/threonine-protein kinase 2 [EC:2.7.11.1]
  K25944 F13L; Poxviridae envelope phospholipase F13 [EC:3.1.1.-]
  K25991 D1R; Poxviridae mRNA-capping enzyme catalytic subunit [EC:3.1.3.33 2.7.7.50 2.1.1.56]
  K25992 D12L; Poxviridae mRNA-capping enzyme regulatory subunit
  K25994 H1L; Poxviridae dual specificity protein phosphatase H1 [EC:3.1.3.48 3.1.3.-]
  K26531 D9R; Poxviridae mRNA-decapping protein [EC:3.1.3.-]
  K26532 D10R; Poxviridae mRNA-decapping protein [EC:3.1.3.-]
  K26505 OPG188; Orthopoxvirus poxin-schlafen [EC:3.1.-.-]
  K26534 A22R; Poxviridae DNA holliday junction resolvase [EC:3.1.-.-]
  K26533 G5R; Poxviridae putative nuclease [EC:3.1.-.-]
  K25266 UNG; Poxviridae uracil-DNA glycosylase [EC:3.2.2.27]
  K25927 I7L; Poxviridae core protease I7 [EC:3.4.22.-]
  K25978 G1L; Poxviridae metalloendopeptidase G1 [EC:3.4.24.-]
  K21517 NPH1; Poxviridae nucleoside triphosphatase I [EC:3.6.1.15]
  K26529 F2L; Poxviridae dUTP diphosphatase [EC:3.6.1.23]
  K25988 TOP1, H6R; Poxviridae DNA topoisomerase 1B [EC:5.6.2.1]
  K21519 A18R; Poxviridae transcript termination protein [EC:5.6.2.4]
  K21505 NPH2; Poxviridae RNA helicase NPH-II [EC:5.6.2.6]
  K25990 VETFS, D6R; Poxviridae early transcription factor small subunit [EC:5.6.2.-]
  K26530 A50R; Poxviridae DNA ligase [EC:6.5.1.1]
  K25267 D5R; Poxviridae primase D5
  K21082 A20R; Poxviridae DNA polymerase processivity factor component
  K21080 RAP94; Poxviridae RNA polymerase-associated transcription-specificity factor
  K25269 I3L; Poxviridae ssDNA-binding phosphoprotein
  K12969 E3L; Poxviridae RNA-binding protein E3
  K25989 VETFL, A7L; Poxviridae early transcription factor large subunit
  K25270 H5; Poxviridae late transcription elongation factor H5
  K21537 SPI-2; Poxviridae serine proteinase inhibitor 2
  K25943 K2L; Orthopoxvirus serine proteinase inhibitor 3
  K21536 VGF-1; Orthopoxvirus pro-vaccinia growth factor
  K25964 A2.5L; Poxviridae protein A2.5
  K25071 A26L; Orthopoxvirus protein A26
  K19263 A27L; Orthopoxvirus protein A27
  K25979 A30L; Poxviridae protein A30
  K25940 A33R; Poxviridae protein A33
  K25941 A34R; Poxviridae protein A34
  K25942 B5R; Orthopoxvirus protein B5
  K24601 F9; Orthopoxvirus protein F9
  K24602 G3L; Orthopoxvirus protein G3
  K24605 I2L; Orthopoxvirus protein I2
  K25954 I5L; Poxviridae protein I5
  K25981 J1R; Poxviridae protein J1
  K24606 J5L, L5L; Orthopoxvirus protein J5
  K24607 L1R; Orthopoxvirus protein L1
  K24608 L5R; Orthopoxvirus protein L5
  K25946 O3L; Poxviridae protein O3
  K21529 A28L; Orthopoxvirus envelope protein A28
  K25967 H3L; Poxviridae envelope protein H3
  K25962 A9L; Poxviridae virion membrane protein A9
  K25956 A13L; Poxviridae virion membrane protein A13
  K25969 A14L; Poxviridae virion membrane protein A14
  K25955 A14.5L; Poxviridae virion membrane protein A14.5
  K25945 A16L; Poxviridae virion membrane protein A16
  K25970 A17L; Poxviridae virion membrane protein A17
  K24600 A21L; Orthopoxvirus virion membrane protein A21
  K25974 A4L; Orthopoxvirus 39kDa core protein
  K25975 A10L; Poxviridae major core protein 4a
  K25976 A3L; Poxviridae major core protein 4b
  K25982 A15L; Poxviridae core protein A15
  K25983 D2L; Poxviridae core protein D2
  K25984 D3R; Orthopoxvirus core protein D3
  K25977 L4R; Poxviridae core protein VP8
  K25971 A25; Orthopoxvirus A-type inclusion protein A25
  K25993 C3L; Orthopoxvirus complement control protein C3
  K25963 D8L; Poxviridae cell surface-binding protein
  K25972 D13L; Poxviridae scaffold protein D13
  K25508 F17R; Orthopoxvirus phosphoprotein F17
  K25980 G7L; Poxviridae assembly protein G7
  K24603 G9R; Orthopoxvirus myristoylated protein G9
  K24604 H2R; Orthopoxvirus late protein H2
  K24599 HA; Orthopoxvirus hemagglutinin
  K25966 O2L; Poxviridae glutaredoxin-1
  K25973 G4L; Poxviridae glutaredoxin-2
  K22612 vVEGFA; Poxvirus vascular endothelial growth factor A
  K21538 vTNFR2; Poxvirus tumor necrosis factor receptor II
  K23381 vCCI; Poxvirus chemokine inhibitor
  K23427 7L; Poxvirus chemokine receptor 7L
  K22624 vCCL27; MOCV1 CC chemokine receptor antagonist
  K23426 134R; YLDV 134R protein
  K23428 2L; TPV TNF binding protein 2L
Human papillomavirus
  K21810 E1; Alphapapillomavirus replication protein E1 [EC:5.6.2.-]
  K19260 L1; Papillomaviridae major capsid protein L1
  K21808 L2; Alphapapillomavirus minor capsid protein L2
  K21811 E2; Alphapapillomavirus regulatory protein E2
  K21812 E5; Alphapapillomavirus protein E5
  K21807 E6; Alphapapillomavirus protein E6
  K21809 E7; Alphapapillomavirus protein E7
Human adenovirus
  K21923 POL; Adenoviridae DNA polymerase [EC:2.7.7.7]
  K26012 L3; Adenoviridae endopeptidase [EC:3.4.22.39]
  K25066 L2; Adenoviridae penton base protein
  K21076 L3; Adenoviridae hexon protein
  K26001 L1; Mastadenovirus pre-hexon-linking protein IIIa
  K26002 L4; Adenoviridae pre-hexon-linking protein VIII
  K26003 IX; Mastadenovirus hexon-interlacing protein
  K26004 L3; Mastadenovirus pre-protein VI
  K19262 L5; Mastadenovirus fiber protein
  K26007 L2; Mastadenovirus core-capsid bridging protein
  K26008 L2; Mastadenovirus pre-core protein X
  K26009 L2; Mastadenovirus pre-histone-like nucleoprotein
  K26010 IVa2; Mastadenovirus packaging protein 1
  K26013 L1; Mastadenovirus packaging protein 3
  K26011 PTP; Mastadenovirus preterminal protein
  K25256 E2A, DBP; Mastadenovirus DNA-binding protein
  K25257 E1A; Mastadenovirus E1A protein
  K25258 E1B; Mastadenovirus E1B protein
  K25259 E4; Mastadenovirus E4 protein
JC polyomavirus
  K19248 VP1; Polyomaviridae major capsid protein VP1
Orgyia pseudotsugata multicapsid polyhedrosis virus
  K21504 IAP3; Baculoviridae E3 ubiquitin-protein ligase [EC:2.3.2.27]
Autographa californica nuclear polyhedrosis virus
  K26444 P33; Baculoviridae FAD-linked sulfhydryl oxidase [EC:1.8.3.2]
  K26439 ORF69; Alphabaculovirus cap-specific mRNA (nucleoside-2'-O-)-methyltransferase [EC:2.1.1.57]
  K26452 IE2; Alphabaculovirus E3 ubiquitin-protein ligase IE2 [EC:2.3.2.27]
  K26443 EGT; Alphabaculovirus/Betabaculovirus ecdysteroid UDP-glucosyltransferase [EC:2.4.1.-]
  K26449 PNK/PNL; Alphabaculovirus putative polynucleotide kinase / polynucleotide phosphatase / RNA ligase [EC:2.7.1.78 3.1.3.32 6.5.1.3]
  K26135 LEF-8; Baculoviridae probable DNA-directed RNA polymerase catalytic subunit [EC:2.7.7.6]
  K18963 pol; Baculoviridae DNA polymerase [EC:2.7.7.7]
  K21243 LEF-4; Baculoviridae DNA-dependent RNA polymerase subunit LEF-4 [EC:2.7.7.50]
  K26136 LEF-9; Baculoviridae DNA-directed RNA polymerase subunit LEF-9
  K26137 P47; Baculoviridae DNA-directed RNA polymerase subunit p47
  K21241 LEF-1; Baculoviridae DNA primase [EC:2.7.7.-]
  K26450 PK1; Alphabaculovirus/Betabaculovirus serine/threonine-protein kinase 1 [EC:2.7.11.1]
  K26447 PK2; Alphabaculovirus probable serine/threonine-protein kinase 2 [EC:2.7.11.1]
  K26451 PTP; Alphabaculovirus tyrosine-protein phosphatase [EC:3.1.3.48]
  K26446 P26; Alphabaculovirus poxin [EC:3.1.-.-]
  K26440 CHIA; Alphabaculovirus/Betabaculovirus chitinase [EC:3.2.1.14]
  K20741 VCATH; Baculoviridae V-cath endopeptidase [EC:3.4.22.50]
  K26448 ORF38; Alphabaculovirus/Betabaculovirus ADP-ribose diphosphatase [EC:3.6.1.13]
  K26445 P79; Alphabaculovirus/Betabaculovirus non-sulfated chondroitin lyase E66 [EC:4.2.2.-]
  K21242 HELI; Baculoviridae DNA replication helicase [EC:5.6.2.-]
  K21233 AN; Alphabaculovirus alkaline nuclease
  K21244 LEF-2; Alphabaculovirus primase-associated factor LEF-2
  K24587 GP64; Alphabaculovirus major envelope glycoprotein
Acanthamoeba polyphaga mimivirus
  K21236 L230; Mimivirus procollagen lysyl hydroxylase and glycosyltransferase [EC:1.14.11.4 2.4.1.-]
  K26422 L808; Mimiviridae probable sterol 14alpha-demethylase [EC:1.14.14.154]
Phycodnaviridae
  K27990 CVIAIIM; Phycodnaviridae type II methyltransferase M.CviAII [EC:2.1.1.72]
  K21865 kcv; Phycodnaviridae potassium channel protein kcv
Ascoviridae
  K26366 ORF1; Ascoviridae DNA polymerase [EC:2.7.7.7]
Iridoviridae
  K26510 FV3-083R; Iridoviridae probable DNA (cytosine-5)-methyltransferase [EC:2.1.1.37]
  K26370 IIV6-343L; Iridovirus probable DNA-directed RNA polymerase subunit [EC:2.7.7.6]
  K26371 IIV6-454R; Iridovirus putative DNA-directed RNA polymerase subunit
  K26368 FV3-008R; Iridoviridae putative DNA-directed RNA polymerase [EC:2.7.7.6]
  K26369 FV3-062L; Iridoviridae putative DNA-directed RNA polymerase II subunit RPB2 [EC:2.7.7.6]
  K26367 FV3-060R; Iridoviridae putative DNA polymerase [EC:2.7.7.7]
Asfivirus
  K26428 B119L; Asfivirus FAD-linked sulfhydryl oxidase [EC:1.8.3.2]
  K26432 I215L; Asfivirus ubiquitin-conjugating enzyme E2 [EC:2.3.2.23]
  K26372 NP1450L; Asfivirus DNA-directed RNA polymerase RPB1 [EC:2.7.7.6]
  K26373 EP1242L; Asfivirus DNA-directed RNA polymerase RPB2 [EC:2.7.7.6]
  K26377 H359L; Asfivirus DNA-directed RNA polymerase RPB3-11
  K26375 D205R; Asfivirus DNA-directed RNA polymerase RPB5
  K26374 C147L; Asfivirus DNA-directed RNA polymerase RPB6
  K26376 CP80R; Asfivirus DNA-directed RNA polymerase RPB10
  K26378 O174L; Asfivirus repair DNA polymerase X [EC:2.7.7.7]
  K26379 DPOL; Asfivirus DNA polymerase beta [EC:2.7.7.7]
  K26429 NP868R; Asfivirus mRNA-capping enzyme [EC:3.1.3.33 2.7.7.50 2.1.1.56]
  K26430 D250R; Asfivirus mRNA-decapping protein g5R [EC:3.1.3.- 3.6.1.52]
  K26433 C129R; Asfivirus protein C129R [EC:3.1.4.-]
  K26427 EP364R; Asfivirus ERCC4 domain-containing protein EP364R [EC:3.1.4.-]
  K26431 E296R; Asfivirus probable AP endonuclease [EC:3.1.21.-]
  K26423 S273R; Asfivirus cysteine protease S273R [EC:3.4.22.-]
  K26424 E165R; Asfivirus dUTP diphosphatase [EC:3.6.1.23]
  K26426 P1192R; Asfivirus DNA topoisomerase II [EC:5.6.2.2]
  K26425 NP419L; Asfivirus DNA ligase [EC:6.5.1.1]
Rudiviridae
  K26527 hjc; Rudiviridae holliday junction resolvase [EC:3.1.21.10]
  K26406 dut; Rudiviridae probable dUTP diphosphatase [EC:3.6.1.23]
  K27047 K27047; Rudiviridae major capsid protein

dsDNA viruses (phages)
Escherichia phage
  K26032 nrdD; Straboviridae anaerobic ribonucleoside-triphosphate reductase [EC:1.1.98.6]
  K26039 nrdA; Straboviridae ribonucleoside-diphosphate reductase subunit alpha [EC:1.17.4.1]
  K26047 TD; Straboviridae thymidylate synthase [EC:2.1.1.45]
  K26414 DAM; Straboviridae DNA adenine methylase [EC:2.1.1.72]
  K21507 dmt; Escherichia phage methyltransferase [EC:2.1.1.-]
  K19796 gp42; Straboviridae dCMP hydroxymethylase [EC:2.1.2.8]
  K21527 mom; Enterobacteriaceae phage adenine modification enzyme [EC:2.3.1.-]
  K21521 agt; Straboviridae DNA alpha-glucosyltransferase [EC:2.4.1.26]
  K26044 bgt; Straboviridae DNA beta-glucosyltransferase [EC:2.4.1.27]
  K26033 alt; Straboviridae NAD(+)--arginine ADP-ribosyltransferase [EC:2.4.2.31]
  K26034 modA; Straboviridae NAD--protein ADP-ribosyltransferase ModA [EC:2.4.2.31]
  K26035 modB; Straboviridae NAD--protein ADP-ribosyltransferase ModB [EC:2.4.2.31]
  K26036 pseT; Straboviridae polynucleotide kinase [EC:2.7.1.78 3.1.3.34]
  K19797 gp1; Straboviridae T-even-induced deoxynucleotide kinase [EC:2.7.4.12]
  K21500 dnk; Demerecviridae deoxynucleoside-5'-monophosphate kinase [EC:2.7.4.13]
  K21239 gp50; Schitoviridae virion DNA-directed RNA polymerase [EC:2.7.7.6]
  K21313 1; Autographiviridae RNA polymerase [EC:2.7.7.6]
  K21238 gp5; Autographiviridae DNA-directed DNA polymerase [EC:2.7.7.7]
  K18942 gp43; Straboviridae DNA polymerase [EC:2.7.7.7]
  K21314 pol; Demerecviridae DNA polymerase [EC:2.7.7.7]
  K18948 gp61; Straboviridae DNA primase [EC:2.7.7.-]
  K21039 int; Escherichia phage integrase [EC:2.7.7.- 3.1.-.-]
  K21502 gp4; Autographiviridae DNA primase/helicase [EC:2.7.7.- 5.6.2.3]
  K21510 dmp; Demerecviridae 5'-deoxynucleotidase [EC:3.1.3.89]
  K26049 dexA; Straboviridae exodeoxyribonuclease [EC:3.1.11.1]
  K01143 exo; Enterobacteriaceae phage exonuclease [EC:3.1.11.3]
  K21526 gp6; Autographiviridae exonuclease [EC:3.1.11.3]
  K27376 D15; Demerecviridae flap endonuclease [EC:3.1.11.- 3.1.11.3]
  K27422 D12; Demerecviridae probable exonuclease subunit 1 [EC:3.1.11.-]
  K27423 D13; Demerecviridae probable exonuclease subunit 2 [EC:3.1.11.-]
  K26048 gp47; Straboviridae/Ackermannviridae/Kyanoviridae exonuclease subunit 1 [EC:3.1.11.-]
  K26043 gp46; Straboviridae exonuclease subunit 2 [EC:3.1.11.-]
  K21525 gp3; Autographiviridae endonuclease I [EC:3.1.21.2]
  K21512 A; Enterobacteria phage terminase large subunit [EC:3.1.21.4]
  K22014 Nu1, Noh; Enterobacteria phage terminase small subunit, DNA-packaging protein
  K20841 denA; Straboviridae deoxyribonuclease II [EC:3.1.21.8]
  K20842 denB; Straboviridae deoxyribonuclease IV [EC:3.1.21.9]
  K27421 ORF142, T5p149; Demerecviridae nicking endonuclease [EC:3.1.21.-]
  K21528 gin; Enterobacteriaceae phage serine recombinase [EC:3.1.22.- 6.5.1.-]
  K18950 rnh; Straboviridae ribonuclease H [EC:3.1.26.4]
  K26046 gp4; Straboviridae/Kyanoviridae head completion nuclease [EC:3.1.-.-]
  K21523 gp17; Straboviridae terminase, large subunit [EC:3.1.-.-]
  K21524 gp16; Straboviridae terminase, small subunit
  K26041 ITEVIR; Straboviridae intron-associated endonuclease 1 [EC:3.1.-.-]
  K27655 segB; Straboviridae putative endonuclease SegB [EC:3.1.-.-]
  K27658 segD; Straboviridae putative endonuclease SegD [EC:3.1.-.-]
  K27680 segE; Straboviridae putative endonuclease SegE [EC:3.1.-.-]
  K27374 T5p150; Demerecviridae putative endonuclease [EC:3.1.-.-]
  K26029 gp5; Straboviridae pre-baseplate central spike protein Gp5 [EC:3.2.1.17]
  K26031 E; Straboviridae endolysin [EC:3.2.1.17]
  K21522 denV; Straboviridae endonuclease V [EC:3.2.2.17]
  K21511 C; Enterobacteria phage capsid assembly protease [EC:3.4.21.-]
  K27768 T5.150; Demerecviridae prohead protease [EC:3.4.21.-]
  K26030 CD; Straboviridae deoxycytidylate deaminase [EC:3.5.4.12]
  K21503 56; Straboviridae dCTP pyrophosphatase [EC:3.6.1.12]
  K26951 gp19; Autographiviridae terminase large subunit [EC:3.6.4.- 3.1.21.-]
  K26952 gp18; Autographiviridae terminase small subunit
  K21508 gp16; Autographiviridae peptidoglycan hydrolase [EC:4.2.2.-]
  K21534 SAMase; Enterobacteria phage S-adenosyl-L-methionine lyase [EC:4.4.1.42]
  K05345 regB; Straboviridae restriction endoribonuclease [EC:4.6.1.25]
  K26040 gp39; Straboviridae DNA topoisomerase large subunit [EC:5.6.2.2]
  K26045 gp52; Straboviridae DNA topoisomerase medium subunit [EC:5.6.2.2]
  K26042 gp60; Escherichia phage DNA topoisomerase small subunit [EC:5.6.2.2]
  K18947 gp41; Straboviridae DNA replication helicase [EC:5.6.2.3]
  K21499 dda; Straboviridae ATP-dependent DNA helicase [EC:5.6.2.3]
  K18959 uvsW; Straboviridae ATP-dependent DNA helicase UvsW [EC:5.6.2.4]
  K26870 D10; Demerecviridae probable helicase D10 [EC:5.6.2.-]
  K18951 gp30; Straboviridae DNA ligase [EC:6.5.1.1]
  K18961 rnlA; Straboviridae RNA ligase 1 [EC:6.5.1.3]
  K18962 rnlB; Straboviridae RNA ligase 2 [EC:6.5.1.3]
  K18960 gp49; Straboviridae recombination endonuclease VII
  K18943 gp45; Straboviridae DNA polymerase processivity component
  K25280 gp2.5, ssb; Autographiviridae single-stranded DNA-binding protein
  K18946 gp32, ssb; Straboviridae single-stranded DNA-binding protein
  K07132 MuB; Enterobacteriaceae phage ATP-dependent target DNA activator
  K22007 gp55; Straboviridae RNA polymerase sigma factor
  K21074 mrh; Straboviridae rpoH-modulating protein
  K21079 gp23; Straboviridae major head protein
  K26754 gp24; Straboviridae capsid vertex protein
  K26755 soc; Straboviridae small outer capsid protein
  K26756 hoc; Straboviridae highly immunogenic outer capsid protein
  K26757 ipi1; Straboviridae internal protein I
  K26758 ipi2; Straboviridae internal protein II
  K26759 ipi3; Straboviridae internal protein III
  K26760 inh; Straboviridae inhibitor of prohead protease Gp21, minor capsid protein
  K26761 gp21; Straboviridae prohead core protein protease [EC:3.4.-.-]
  K26762 gp22; Straboviridae capsid assembly scaffolding protein
  K26763 gp67; Straboviridae prehead core component PIP
  K26764 gp68; Straboviridae prohead assembly protein Gp68
  K26765 gp20; Straboviridae portal protein
  K26766 gp13; Straboviridae neck protein Gp13
  K26767 gp14; Straboviridae neck protein Gp14
  K26768 gp2; Straboviridae terminal DNA protecting protein
  K26771 gp15; Straboviridae tail completion protein Gp15
  K26772 gp3; Tequatrovirus tail tube terminator protein
  K26773 wac; Straboviridae fibritin
  K21531 gp18; Straboviridae tail sheath protein
  K26774 gp19; Straboviridae tail tube protein Gp19
  K26775 gp34; Straboviridae long-tail fiber proximal subunit
  K26776 gp35; Straboviridae long-tail fiber protein Gp35
  K26777 gp36; Straboviridae long-tail fiber protein Gp36
  K26778 gp37; Straboviridae long-tail fiber protein Gp37
  K26779 gp9; Straboviridae baseplate protein Gp9
  K26780 gp10; Straboviridae baseplate wedge protein Gp10
  K26781 gp11; Straboviridae baseplate wedge protein Gp11
  K26782 gp12; Straboviridae short tail fiber protein Gp12
  K26783 gp6; Straboviridae baseplate wedge protein Gp6
  K26784 gp7; Straboviridae baseplate wedge protein Gp7
  K26785 gp8; Straboviridae baseplate wedge protein Gp8
  K21530 gp25; Straboviridae baseplate wedge protein
  K26786 gp53; Straboviridae baseplate wedge protein Gp53
  K26789 gp5.4; Straboviridae baseplate puncturing device Gp5.4
  K26788 gp27; Straboviridae baseplate hub protein Gp27
  K26790 gp26; Straboviridae baseplate hub assembly protein Gp26
  K26791 gp28; Straboviridae baseplate hub assembly protein Gp28
  K26793 gp51; Straboviridae baseplate hub assembly protein Gp51
  K26792 gp29; Straboviridae tape measure protein
  K26794 gp48; Straboviridae baseplate tail-tube junction protein Gp48
  K26795 gp54; Straboviridae baseplate tail-tube junction protein Gp54
  K18949 gp59; Straboviridae DNA helicase loader
  K18944 gp44; Straboviridae sliding clamp loader
  K18945 gp62; Straboviridae sliding clamp loader
  K26804 gp40; Straboviridae head formation protein
  K26803 gp31; Straboviridae capsid assembly protein Gp31
  K26805 gp38; Straboviridae tail fiber assembly protein
  K26806 gp57; Straboviridae tail fiber assembly helper protein
  K27666 gp69; Straboviridae DNA replication protein
  K26940 gp10; Autographiviridae major head protein
  K26941 gp15; Autographiviridae internal virion protein Gp15
  K26942 gp14; Autographiviridae internal virion protein Gp14
  K26943 gp8; Autographiviridae portal protein
  K26944 gp11; Autographiviridae tail tubular protein Gp11
  K26945 gp12; Autographiviridae tail tubular protein Gp12
  K26946 gp17; Autographiviridae tail fiber protein
  K26947 gp9; Autographiviridae capsid assembly scaffolding protein
  K26948 gp13; Autographiviridae probable scaffold protein Gp13
  K26949 gp6.7; Autographiviridae protein 6.7
  K26950 gp7.3; Autographiviridae protein 7.3
  K26961 E; Enterobacteria phage major capsid protein
  K26962 D; Enterobacteria phage capsid decoration protein
  K26963 B; Enterobacteria phage portal protein
  K26964 W; Enterobacteria phage head completion protein
  K26965 FI; Enterobacteria phage DNA-packaging protein FI
  K26966 FII; Enterobacteria phage head-tail connector protein FII
  K26967 Z; Enterobacteria phage tail completion protein
  K26968 U; Enterobacteria phage tail tube terminator protein
  K26969 V; Enterobacteria phage tail tube protein
  K26970 G; Enterobacteria phage tail assembly protein G
  K26971 T; Enterobacteria phage tail assembly protein GT
  K26972 H; Enterobacteria phage tape measure protein
  K26973 M; Enterobacteria phage tail tip protein M
  K26974 L; Enterobacteria phage tail tip protein L
  K26975 K; Enterobacteria phage tail tip assembly protein K
  K26976 I; Enterobacteria phage tail tip assembly protein I
  K26977 J; Enterobacteria phage tip attachment protein J
  K26980 tfa; Enterobacteria phage tail fiber assembly protein
Other phage
  K21796 pebS; Prochlorococcus phage phycoerythrobilin synthase [EC:1.3.7.6]
  K27551 K27551; Mesyanzhinovviridae/Herelleviridae deoxyuridylate hydroxymethyltransferase [EC:2.1.2.-]
  K21237 gp2; Salasmaviridae DNA polymerase [EC:2.7.7.7]
  K21038 brt; Bordetella phage reverse transcriptase [EC:2.7.7.49]
  K25501 datZ; Vibrio phage dATP triphosphohydrolase [EC:3.1.5.-]
  K21509 gp36; Pseudomonas phage peptidoglycan hydrolase [EC:3.2.1.17]
  K14744 rzpD; prophage endopeptidase [EC:3.4.-.-]
  K25500 mazZ; Cyanophage dATP/dGTP diphosphohydrolase [EC:3.6.1.-]
  K24972 purZ; 2-amino-2'-deoxyadenylo-succinate synthase [EC:6.3.4.25]
  K18969 CURLY_70; Bacillus phage DNA polymerase III epsilon subunit

ssDNA viruses
Human bocavirus
  K26511 VP1; Bocaparvovirus minor capsid protein VP1 [EC:3.1.1.4]
Human parvovirus B19
  K25797 VP1; Erythroparvovirus capsid protein VP1/VP2
Adeno-associated virus
  K19252 VP1; Dependoparvovirus capsid protein VP1/VP2/VP3
  K21240 Rep; Dependoparvovirus replication protein
Circovirus
  K26518 Rep; Circovirus replication-associated protein [EC:2.7.7.- 3.1.21.- 3.6.1.-]
Begomovirus
  K26528 C1; Begomovirus replication-associated protein [EC:2.7.7.- 3.1.21.-]
  K21234 BC1; Begomovirus movement protein BC1
  K21235 BR1, BV1; Begomovirus nuclear shuttle protein
  K27020 V2; Begomovirus protein V2
Bean yellow dwarf virus
  K21520 C1; Bean yellow dwarf virus replication-associated protein A [EC:3.1.21.-]

This hierarchy is Viral Proteins.
KEGG BRITE hierarchy ko03200
